Chlorpyrifos (part 3 of 8)
Rattus norvegicus, Comparative Toxicogenomics Database, MeSH D004390

- [azoxystrobin co-treated with 2-chloro-N-(4-chlorobiphenyl-2-yl)nicotinamide co-treated with Chlorpyrifos co-treated with Glyphosate co-treated with imidacloprid co-treated with Thiabendazole] results in increased expression of HES1 mRNA (PMID 33854195)
- [Chlorpyrifos co-treated with Ethylenethiourea] results in decreased expression of HMGA1 mRNA (PMID 27905518)
- [Chlorpyrifos co-treated with Lipopolysaccharides] results in increased expression of HMGB1 protein (PMID 30236991)
- Chlorpyrifos results in increased expression of and affects the localization of HMGB1 protein (PMID 26524701)
- [Lipopolysaccharides co-treated with Chlorpyrifos] results in increased expression of HMGB1 protein (PMID 30236991)
- Acetylcysteine inhibits the reaction [Chlorpyrifos results in increased expression of HMOX1 protein] (PMID 22714038)
- Farnesol inhibits the reaction [Chlorpyrifos results in decreased activity of HMOX1 protein] (PMID 38849050)
- Farnesol inhibits the reaction [Chlorpyrifos results in decreased expression of HMOX1 mRNA] (PMID 38849050)
- [Chlorpyrifos co-treated with Dimethoate] results in increased expression of HOXA10 mRNA (PMID 39419344)
- [Chlorpyrifos co-treated with Dimethoate] results in increased expression of HOXA11 mRNA (PMID 39419344)
- [azoxystrobin co-treated with 2-chloro-N-(4-chlorobiphenyl-2-yl)nicotinamide co-treated with Chlorpyrifos co-treated with Glyphosate co-treated with imidacloprid co-treated with Thiabendazole] results in decreased expression of HS3ST3B1 mRNA (PMID 33854195)
- [azoxystrobin co-treated with 2-chloro-N-(4-chlorobiphenyl-2-yl)nicotinamide co-treated with Chlorpyrifos co-treated with Glyphosate co-treated with imidacloprid co-treated with Thiabendazole] results in decreased expression of HSD11B2 mRNA (PMID 33854195)
- [azoxystrobin co-treated with 2-chloro-N-(4-chlorobiphenyl-2-yl)nicotinamide co-treated with Chlorpyrifos co-treated with Glyphosate co-treated with imidacloprid co-treated with Thiabendazole] results in decreased expression of HSD17B10 mRNA (PMID 33854195)
- [azoxystrobin co-treated with 2-chloro-N-(4-chlorobiphenyl-2-yl)nicotinamide co-treated with Chlorpyrifos co-treated with Glyphosate co-treated with imidacloprid co-treated with Thiabendazole] results in increased expression of HSD17B2 mRNA (PMID 33854195)
- [Chlorpyrifos co-treated with iprodione] results in decreased expression of HSD17B3 mRNA (PMID 34060014)
- [iprodione co-treated with Chlorpyrifos] results in decreased expression of HSD17B3 mRNA (PMID 33586219)
- [azoxystrobin co-treated with 2-chloro-N-(4-chlorobiphenyl-2-yl)nicotinamide co-treated with Chlorpyrifos co-treated with Glyphosate co-treated with imidacloprid co-treated with Thiabendazole] results in decreased expression of HSPA1B mRNA (PMID 33854195)
- [azoxystrobin co-treated with 2-chloro-N-(4-chlorobiphenyl-2-yl)nicotinamide co-treated with Chlorpyrifos co-treated with Glyphosate co-treated with imidacloprid co-treated with Thiabendazole] results in decreased expression of HSPBP1 mRNA (PMID 33854195)
- Metformin inhibits the reaction [Chlorpyrifos results in increased expression of HTR1A mRNA] (PMID 35448458)
- Metformin inhibits the reaction [Chlorpyrifos results in increased expression of HTR2A mRNA] (PMID 35448458)
- [azoxystrobin co-treated with 2-chloro-N-(4-chlorobiphenyl-2-yl)nicotinamide co-treated with Chlorpyrifos co-treated with Glyphosate co-treated with imidacloprid co-treated with Thiabendazole] results in increased expression of IER3 mRNA (PMID 33854195)
- [azoxystrobin co-treated with 2-chloro-N-(4-chlorobiphenyl-2-yl)nicotinamide co-treated with Chlorpyrifos co-treated with Glyphosate co-treated with imidacloprid co-treated with Thiabendazole] results in increased methylation of IFNA12L gene (PMID 33854195)
- [azoxystrobin co-treated with 2-chloro-N-(4-chlorobiphenyl-2-yl)nicotinamide co-treated with Chlorpyrifos co-treated with Glyphosate co-treated with imidacloprid co-treated with Thiabendazole] results in decreased expression of IGFBP1 mRNA (PMID 33854195)
- [azoxystrobin co-treated with 2-chloro-N-(4-chlorobiphenyl-2-yl)nicotinamide co-treated with Chlorpyrifos co-treated with Glyphosate co-treated with imidacloprid co-treated with Thiabendazole] results in increased methylation of IGKV2-112L2 gene (PMID 33854195)
- Farnesol inhibits the reaction [Chlorpyrifos results in increased expression of IL1B mRNA] (PMID 38849050)
- Farnesol inhibits the reaction [Chlorpyrifos results in increased expression of IL1B protein] (PMID 38849050)
- Hesperidin inhibits the reaction [Chlorpyrifos results in increased expression of IL1B protein] (PMID 33908150)
- Metformin inhibits the reaction [Chlorpyrifos results in increased expression of IL1B protein] (PMID 35448458)
- Plant Extracts inhibits the reaction [Chlorpyrifos results in increased expression of IL1B mRNA] (PMID 31823260)
- Plant Extracts inhibits the reaction [Chlorpyrifos results in increased expression of IL1B protein] (PMID 31823260)
- [Chlorpyrifos co-treated with Dimethoate] results in increased expression of IL6 protein (PMID 39419344)
- Dietary Fats inhibits the reaction [Chlorpyrifos results in increased secretion of IL6 protein] (PMID 31400786)
- Glycyrrhizic Acid inhibits the reaction [Chlorpyrifos results in increased expression of IL6 mRNA] (PMID 26524701)
- Glycyrrhizic Acid inhibits the reaction [Chlorpyrifos results in increased expression of IL6 protein] (PMID 26524701)
- [Propolis co-treated with Streptozocin co-treated with Chlorpyrifos] results in increased secretion of IL6 protein (PMID 31400774)
- Propolis inhibits the reaction [[Streptozocin co-treated with Chlorpyrifos] results in increased secretion of IL6 protein] (PMID 31400774)
- [Streptozocin co-treated with Chlorpyrifos] results in increased secretion of IL6 protein (PMID 31400774)
- [azoxystrobin co-treated with 2-chloro-N-(4-chlorobiphenyl-2-yl)nicotinamide co-treated with Chlorpyrifos co-treated with Glyphosate co-treated with imidacloprid co-treated with Thiabendazole] results in increased expression of INPP5F mRNA (PMID 33854195)
- [Chlorpyrifos co-treated with Ethylenethiourea] results in decreased expression of INPP5J mRNA (PMID 27905518)
- Chlorpyrifos inhibits the reaction [INS1 protein results in increased phosphorylation of IRS1 protein] (PMID 30918868)
- Chlorpyrifos inhibits the reaction [INS1 protein results in increased uptake of Glucose] (PMID 30918868)
- Chlorpyrifos inhibits the reaction [Streptozocin results in decreased secretion of INS1 protein] (PMID 31400774)
- [Propolis co-treated with Chlorpyrifos] inhibits the reaction [Streptozocin results in decreased secretion of INS1 protein] (PMID 31400774)
- [Propolis co-treated with Streptozocin co-treated with Chlorpyrifos] results in decreased secretion of INS1 protein (PMID 31400774)
- [Propolis co-treated with Streptozocin] promotes the reaction [Chlorpyrifos results in decreased expression of INS1 protein] (PMID 31400774)
- [Propolis co-treated with Streptozocin] promotes the reaction [Chlorpyrifos results in decreased secretion of INS1 protein] (PMID 31400774)
- Propolis inhibits the reaction [[Streptozocin co-treated with Chlorpyrifos] results in decreased secretion of INS1 protein] (PMID 31400774)
- Streptozocin affects the reaction [Chlorpyrifos results in decreased secretion of INS1 protein] (PMID 31400774)
- Inulin affects the reaction [Chlorpyrifos results in decreased expression of INSB protein] (PMID 27760213)
- [azoxystrobin co-treated with 2-chloro-N-(4-chlorobiphenyl-2-yl)nicotinamide co-treated with Chlorpyrifos co-treated with Glyphosate co-treated with imidacloprid co-treated with Thiabendazole] results in increased expression of IQCB1 mRNA (PMID 33854195)
- [azoxystrobin co-treated with 2-chloro-N-(4-chlorobiphenyl-2-yl)nicotinamide co-treated with Chlorpyrifos co-treated with Glyphosate co-treated with imidacloprid co-treated with Thiabendazole] results in decreased expression of IRF2BP2 mRNA (PMID 33854195)
- [azoxystrobin co-treated with 2-chloro-N-(4-chlorobiphenyl-2-yl)nicotinamide co-treated with Chlorpyrifos co-treated with Glyphosate co-treated with imidacloprid co-treated with Thiabendazole] results in decreased expression of ITPRIP mRNA (PMID 33854195)
- [azoxystrobin co-treated with 2-chloro-N-(4-chlorobiphenyl-2-yl)nicotinamide co-treated with Chlorpyrifos co-treated with Glyphosate co-treated with imidacloprid co-treated with Thiabendazole] results in increased expression of JUNB mRNA (PMID 33854195)
- [azoxystrobin co-treated with 2-chloro-N-(4-chlorobiphenyl-2-yl)nicotinamide co-treated with Chlorpyrifos co-treated with Glyphosate co-treated with imidacloprid co-treated with Thiabendazole] results in increased methylation of KATNIP gene (PMID 33854195)
- Farnesol inhibits the reaction [Chlorpyrifos results in increased expression of KEAP1 mRNA] (PMID 38849050)
- [azoxystrobin co-treated with 2-chloro-N-(4-chlorobiphenyl-2-yl)nicotinamide co-treated with Chlorpyrifos co-treated with Glyphosate co-treated with imidacloprid co-treated with Thiabendazole] results in increased expression of KHDC4 mRNA (PMID 33854195)
- [azoxystrobin co-treated with 2-chloro-N-(4-chlorobiphenyl-2-yl)nicotinamide co-treated with Chlorpyrifos co-treated with Glyphosate co-treated with imidacloprid co-treated with Thiabendazole] results in increased expression of KLF10 mRNA (PMID 33854195)
- [azoxystrobin co-treated with 2-chloro-N-(4-chlorobiphenyl-2-yl)nicotinamide co-treated with Chlorpyrifos co-treated with Glyphosate co-treated with imidacloprid co-treated with Thiabendazole] results in decreased expression of KLF2 mRNA (PMID 33854195)
- [azoxystrobin co-treated with 2-chloro-N-(4-chlorobiphenyl-2-yl)nicotinamide co-treated with Chlorpyrifos co-treated with Glyphosate co-treated with imidacloprid co-treated with Thiabendazole] results in increased methylation of KLHL10 gene (PMID 33854195)
- [azoxystrobin co-treated with 2-chloro-N-(4-chlorobiphenyl-2-yl)nicotinamide co-treated with Chlorpyrifos co-treated with Glyphosate co-treated with imidacloprid co-treated with Thiabendazole] results in decreased expression of LGALSL mRNA (PMID 33854195)
- 3-(indol-3-yl)propionic acid inhibits the reaction [Chlorpyrifos results in decreased expression of LHB protein] (PMID 34678318)
- Chlorpyrifos inhibits the reaction [iprodione results in decreased expression of LHB protein] (PMID 34060014)
- Dietary Fats inhibits the reaction [Chlorpyrifos results in decreased secretion of LHB protein] (PMID 31400786)
- iprodione inhibits the reaction [Chlorpyrifos results in decreased expression of LHB protein] (PMID 34060014)
- Plant Extracts inhibits the reaction [Chlorpyrifos results in decreased secretion of LHB protein] (PMID 31823260)
- [azoxystrobin co-treated with 2-chloro-N-(4-chlorobiphenyl-2-yl)nicotinamide co-treated with Chlorpyrifos co-treated with Glyphosate co-treated with imidacloprid co-treated with Thiabendazole] results in decreased methylation of LHX2 gene (PMID 33854195)
- [azoxystrobin co-treated with 2-chloro-N-(4-chlorobiphenyl-2-yl)nicotinamide co-treated with Chlorpyrifos co-treated with Glyphosate co-treated with imidacloprid co-treated with Thiabendazole] results in increased expression of LILRB3 mRNA (PMID 33854195)
- [azoxystrobin co-treated with 2-chloro-N-(4-chlorobiphenyl-2-yl)nicotinamide co-treated with Chlorpyrifos co-treated with Glyphosate co-treated with imidacloprid co-treated with Thiabendazole] results in decreased expression of LITAF mRNA (PMID 33854195)
- [azoxystrobin co-treated with 2-chloro-N-(4-chlorobiphenyl-2-yl)nicotinamide co-treated with Chlorpyrifos co-treated with Glyphosate co-treated with imidacloprid co-treated with Thiabendazole] results in decreased expression of LNX2 mRNA (PMID 33854195)
- [azoxystrobin co-treated with 2-chloro-N-(4-chlorobiphenyl-2-yl)nicotinamide co-treated with Chlorpyrifos co-treated with Glyphosate co-treated with imidacloprid co-treated with Thiabendazole] results in increased methylation of LOXL3 gene (PMID 33854195)
- [azoxystrobin co-treated with 2-chloro-N-(4-chlorobiphenyl-2-yl)nicotinamide co-treated with Chlorpyrifos co-treated with Glyphosate co-treated with imidacloprid co-treated with Thiabendazole] results in increased methylation of LPCAT1 gene (PMID 33854195)
- [azoxystrobin co-treated with 2-chloro-N-(4-chlorobiphenyl-2-yl)nicotinamide co-treated with Chlorpyrifos co-treated with Glyphosate co-treated with imidacloprid co-treated with Thiabendazole] results in increased methylation of LPGAT1 gene (PMID 33854195)
- [azoxystrobin co-treated with 2-chloro-N-(4-chlorobiphenyl-2-yl)nicotinamide co-treated with Chlorpyrifos co-treated with Glyphosate co-treated with imidacloprid co-treated with Thiabendazole] results in increased expression of LPIN3 mRNA (PMID 33854195)
- [azoxystrobin co-treated with 2-chloro-N-(4-chlorobiphenyl-2-yl)nicotinamide co-treated with Chlorpyrifos co-treated with Glyphosate co-treated with imidacloprid co-treated with Thiabendazole] results in decreased expression of LTA4H mRNA (PMID 33854195)
- [azoxystrobin co-treated with 2-chloro-N-(4-chlorobiphenyl-2-yl)nicotinamide co-treated with Chlorpyrifos co-treated with Glyphosate co-treated with imidacloprid co-treated with Thiabendazole] results in increased methylation of LURAP1L gene (PMID 33854195)
- Chlorpyrifos promotes the reaction [cypermethrin results in decreased activity of MAOA protein] (PMID 32006337)
- Chlorpyrifos promotes the reaction [cypermethrin results in decreased expression of MAOA mRNA] (PMID 32006337)
- cypermethrin promotes the reaction [Chlorpyrifos results in decreased activity of MAOA protein] (PMID 32006337)
- cypermethrin promotes the reaction [Chlorpyrifos results in decreased expression of MAOA mRNA] (PMID 32006337)
- acetovanillone analog inhibits the reaction [Chlorpyrifos results in increased lipidation of MAP1LC3B protein] (PMID 29859868)
- Berberine inhibits the reaction [Chlorpyrifos results in decreased expression of MAP1LC3B mRNA] (PMID 35439518)
- STAT1 protein affects the reaction [Chlorpyrifos results in increased lipidation of MAP1LC3B protein] (PMID 29859868)
- Chlorpyrifos inhibits the reaction [3,5-dihydroxyphenylglycine results in increased phosphorylation of MAPK1 protein] (PMID 35137321)
- Hesperidin inhibits the reaction [Chlorpyrifos results in increased expression of MAPK14 protein] (PMID 33908150)
- Chlorpyrifos inhibits the reaction [3,5-dihydroxyphenylglycine results in increased phosphorylation of MAPK3 protein] (PMID 35137321)
- [azoxystrobin co-treated with 2-chloro-N-(4-chlorobiphenyl-2-yl)nicotinamide co-treated with Chlorpyrifos co-treated with Glyphosate co-treated with imidacloprid co-treated with Thiabendazole] results in decreased expression of MAPKAPK2 mRNA (PMID 33854195)
- [azoxystrobin co-treated with 2-chloro-N-(4-chlorobiphenyl-2-yl)nicotinamide co-treated with Chlorpyrifos co-treated with Glyphosate co-treated with imidacloprid co-treated with Thiabendazole] results in increased expression of MARF1 mRNA (PMID 33854195)
- [azoxystrobin co-treated with 2-chloro-N-(4-chlorobiphenyl-2-yl)nicotinamide co-treated with Chlorpyrifos co-treated with Glyphosate co-treated with imidacloprid co-treated with Thiabendazole] results in increased expression of MED12L mRNA (PMID 33854195)
- [azoxystrobin co-treated with 2-chloro-N-(4-chlorobiphenyl-2-yl)nicotinamide co-treated with Chlorpyrifos co-treated with Glyphosate co-treated with imidacloprid co-treated with Thiabendazole] results in increased expression of METTL14 mRNA (PMID 33854195)
- [azoxystrobin co-treated with 2-chloro-N-(4-chlorobiphenyl-2-yl)nicotinamide co-treated with Chlorpyrifos co-treated with Glyphosate co-treated with imidacloprid co-treated with Thiabendazole] results in increased methylation of MFAP5 gene (PMID 33854195)
- [Chlorpyrifos results in decreased activity of MGLL protein] which results in increased abundance of glyceryl 2-arachidonate (PMID 23761300, 26642910)
- [Oleic Acid co-treated with Palmitic Acid] affects the reaction [Chlorpyrifos results in decreased activity of MGLL protein] (PMID 35151815)
- [azoxystrobin co-treated with 2-chloro-N-(4-chlorobiphenyl-2-yl)nicotinamide co-treated with Chlorpyrifos co-treated with Glyphosate co-treated with imidacloprid co-treated with Thiabendazole] results in decreased expression of MIF mRNA (PMID 33854195)
- [azoxystrobin co-treated with 2-chloro-N-(4-chlorobiphenyl-2-yl)nicotinamide co-treated with Chlorpyrifos co-treated with Glyphosate co-treated with imidacloprid co-treated with Thiabendazole] results in decreased expression of MIR122 mRNA (PMID 34626815)
- [azoxystrobin co-treated with 2-chloro-N-(4-chlorobiphenyl-2-yl)nicotinamide co-treated with Chlorpyrifos co-treated with Glyphosate co-treated with imidacloprid co-treated with Thiabendazole] results in decreased expression of MIR130A mRNA (PMID 34626815)
- [azoxystrobin co-treated with 2-chloro-N-(4-chlorobiphenyl-2-yl)nicotinamide co-treated with Chlorpyrifos co-treated with Glyphosate co-treated with imidacloprid co-treated with Thiabendazole] results in increased expression of MIR146A mRNA (PMID 34626815)
- [azoxystrobin co-treated with 2-chloro-N-(4-chlorobiphenyl-2-yl)nicotinamide co-treated with Chlorpyrifos co-treated with Glyphosate co-treated with imidacloprid co-treated with Thiabendazole] results in decreased expression of MIR193 mRNA (PMID 34626815)
- [azoxystrobin co-treated with 2-chloro-N-(4-chlorobiphenyl-2-yl)nicotinamide co-treated with Chlorpyrifos co-treated with Glyphosate co-treated with imidacloprid co-treated with Thiabendazole] results in decreased expression of MIR22 mRNA (PMID 34626815)
- [azoxystrobin co-treated with 2-chloro-N-(4-chlorobiphenyl-2-yl)nicotinamide co-treated with Chlorpyrifos co-treated with Glyphosate co-treated with imidacloprid co-treated with Thiabendazole] results in decreased expression of MIR32 mRNA (PMID 34626815)
- [azoxystrobin co-treated with 2-chloro-N-(4-chlorobiphenyl-2-yl)nicotinamide co-treated with Chlorpyrifos co-treated with Glyphosate co-treated with imidacloprid co-treated with Thiabendazole] results in decreased expression of MIR33 mRNA (PMID 34626815)
- [azoxystrobin co-treated with 2-chloro-N-(4-chlorobiphenyl-2-yl)nicotinamide co-treated with Chlorpyrifos co-treated with Glyphosate co-treated with imidacloprid co-treated with Thiabendazole] results in increased expression of MIR486 mRNA (PMID 34626815)
- [azoxystrobin co-treated with 2-chloro-N-(4-chlorobiphenyl-2-yl)nicotinamide co-treated with Chlorpyrifos co-treated with Glyphosate co-treated with imidacloprid co-treated with Thiabendazole] results in decreased expression of MLYCD mRNA (PMID 33854195)
- [azoxystrobin co-treated with 2-chloro-N-(4-chlorobiphenyl-2-yl)nicotinamide co-treated with Chlorpyrifos co-treated with Glyphosate co-treated with imidacloprid co-treated with Thiabendazole] results in decreased expression of MOCS2 mRNA (PMID 33854195)
- [azoxystrobin co-treated with 2-chloro-N-(4-chlorobiphenyl-2-yl)nicotinamide co-treated with Chlorpyrifos co-treated with Glyphosate co-treated with imidacloprid co-treated with Thiabendazole] results in increased expression of MORC3 mRNA (PMID 33854195)
- 3-(indol-3-yl)propionic acid inhibits the reaction [Chlorpyrifos results in increased expression of MPO protein] (PMID 34678318)
- [Chlorpyrifos co-treated with carbendazim] results in increased activity of MPO protein (PMID 27268782)
- diphenyldiselenide inhibits the reaction [Chlorpyrifos results in increased activity of MPO protein] (PMID 30267645)
- gingerol inhibits the reaction [Chlorpyrifos results in increased activity of MPO protein] (PMID 28373059)
- [azoxystrobin co-treated with 2-chloro-N-(4-chlorobiphenyl-2-yl)nicotinamide co-treated with Chlorpyrifos co-treated with Glyphosate co-treated with imidacloprid co-treated with Thiabendazole] results in increased expression of MRGBP mRNA (PMID 33854195)
- [azoxystrobin co-treated with 2-chloro-N-(4-chlorobiphenyl-2-yl)nicotinamide co-treated with Chlorpyrifos co-treated with Glyphosate co-treated with imidacloprid co-treated with Thiabendazole] results in increased expression of MRNIP mRNA (PMID 33854195)
- [azoxystrobin co-treated with 2-chloro-N-(4-chlorobiphenyl-2-yl)nicotinamide co-treated with Chlorpyrifos co-treated with Glyphosate co-treated with imidacloprid co-treated with Thiabendazole] results in decreased expression of MRPL44 mRNA (PMID 33854195)
- [azoxystrobin co-treated with 2-chloro-N-(4-chlorobiphenyl-2-yl)nicotinamide co-treated with Chlorpyrifos co-treated with Glyphosate co-treated with imidacloprid co-treated with Thiabendazole] results in decreased expression of MRPS18B mRNA (PMID 33854195)
- [azoxystrobin co-treated with 2-chloro-N-(4-chlorobiphenyl-2-yl)nicotinamide co-treated with Chlorpyrifos co-treated with Glyphosate co-treated with imidacloprid co-treated with Thiabendazole] results in decreased expression of MTARC1 mRNA (PMID 33854195)
- Berberine inhibits the reaction [Chlorpyrifos results in increased expression of MTOR mRNA] (PMID 35439518)
- Berberine inhibits the reaction [Chlorpyrifos results in increased expression of MTOR protein] (PMID 35439518)
- [Chlorpyrifos co-treated with Dietary Fats] results in increased expression of MYH1 mRNA (PMID 32289335)
- [azoxystrobin co-treated with 2-chloro-N-(4-chlorobiphenyl-2-yl)nicotinamide co-treated with Chlorpyrifos co-treated with Glyphosate co-treated with imidacloprid co-treated with Thiabendazole] results in decreased expression of MYO10 mRNA (PMID 33854195)
- [azoxystrobin co-treated with 2-chloro-N-(4-chlorobiphenyl-2-yl)nicotinamide co-treated with Chlorpyrifos co-treated with Glyphosate co-treated with imidacloprid co-treated with Thiabendazole] results in increased expression of N4BP2L2 mRNA (PMID 33854195)
- [azoxystrobin co-treated with 2-chloro-N-(4-chlorobiphenyl-2-yl)nicotinamide co-treated with Chlorpyrifos co-treated with Glyphosate co-treated with imidacloprid co-treated with Thiabendazole] results in increased expression of NAE1 mRNA (PMID 33854195)
- [azoxystrobin co-treated with 2-chloro-N-(4-chlorobiphenyl-2-yl)nicotinamide co-treated with Chlorpyrifos co-treated with Glyphosate co-treated with imidacloprid co-treated with Thiabendazole] results in increased methylation of NDUFB11 gene (PMID 33854195)
- [azoxystrobin co-treated with 2-chloro-N-(4-chlorobiphenyl-2-yl)nicotinamide co-treated with Chlorpyrifos co-treated with Glyphosate co-treated with imidacloprid co-treated with Thiabendazole] results in increased expression of NFE2 mRNA (PMID 33854195)
- [Edaravone co-treated with Chlorpyrifos] results in increased expression of NFE2L2 protein (PMID 30758894)
- Farnesol inhibits the reaction [Chlorpyrifos results in decreased expression of NFE2L2 mRNA] (PMID 38849050)
- kaempferol inhibits the reaction [Chlorpyrifos results in decreased expression of NFE2L2 mRNA] (PMID 30497708)
- NFE2L2 protein affects the susceptibility to Chlorpyrifos (PMID 30758894)
- Plant Extracts inhibits the reaction [Chlorpyrifos results in decreased expression of NFE2L2 mRNA] (PMID 31823260)
- [azoxystrobin co-treated with 2-chloro-N-(4-chlorobiphenyl-2-yl)nicotinamide co-treated with Chlorpyrifos co-treated with Glyphosate co-treated with imidacloprid co-treated with Thiabendazole] results in decreased expression of NFIL3 mRNA (PMID 33854195)
- Chlorpyrifos promotes the reaction [NGF protein results in decreased expression of TUBA3A mRNA] (PMID 28385489)
- Farnesol inhibits the reaction [Chlorpyrifos results in increased expression of NOS2 mRNA] (PMID 38849050)
- Hesperidin inhibits the reaction [Chlorpyrifos results in increased expression of NOS2 protein] (PMID 33908150)
- Plant Extracts inhibits the reaction [Chlorpyrifos results in increased expression of NOS2 mRNA] (PMID 31823260)
- Chlorpyrifos promotes the reaction [STAT1 protein binds to NOX1 promoter] (PMID 29859868)
- STAT1 protein affects the reaction [Chlorpyrifos results in increased expression of NOX1 protein] (PMID 29859868)
- Farnesol inhibits the reaction [Chlorpyrifos results in decreased expression of NQO1 mRNA] (PMID 38849050)
- [azoxystrobin co-treated with 2-chloro-N-(4-chlorobiphenyl-2-yl)nicotinamide co-treated with Chlorpyrifos co-treated with Glyphosate co-treated with imidacloprid co-treated with Thiabendazole] results in increased expression of NR0B2 mRNA (PMID 33854195)
- [azoxystrobin co-treated with 2-chloro-N-(4-chlorobiphenyl-2-yl)nicotinamide co-treated with Chlorpyrifos co-treated with Glyphosate co-treated with imidacloprid co-treated with Thiabendazole] results in increased expression of NR1D1 mRNA (PMID 33854195)
- [azoxystrobin co-treated with 2-chloro-N-(4-chlorobiphenyl-2-yl)nicotinamide co-treated with Chlorpyrifos co-treated with Glyphosate co-treated with imidacloprid co-treated with Thiabendazole] results in increased expression of NR1D2 mRNA (PMID 33854195)
- Farnesol inhibits the reaction [Chlorpyrifos results in decreased expression of NR1H4 mRNA] (PMID 38849050)
- [iprodione co-treated with Chlorpyrifos] results in decreased expression of NR5A1 mRNA (PMID 34060014)
- iprodione promotes the reaction [Chlorpyrifos results in decreased expression of NR5A1 mRNA] (PMID 33586219)
- [azoxystrobin co-treated with 2-chloro-N-(4-chlorobiphenyl-2-yl)nicotinamide co-treated with Chlorpyrifos co-treated with Glyphosate co-treated with imidacloprid co-treated with Thiabendazole] results in decreased expression of NUCKS1 mRNA (PMID 33854195)
- [azoxystrobin co-treated with 2-chloro-N-(4-chlorobiphenyl-2-yl)nicotinamide co-treated with Chlorpyrifos co-treated with Glyphosate co-treated with imidacloprid co-treated with Thiabendazole] results in increased methylation of OLR943 gene (PMID 33854195)
- [azoxystrobin co-treated with 2-chloro-N-(4-chlorobiphenyl-2-yl)nicotinamide co-treated with Chlorpyrifos co-treated with Glyphosate co-treated with imidacloprid co-treated with Thiabendazole] results in decreased expression of OPLAH mRNA (PMID 33854195)
- [azoxystrobin co-treated with 2-chloro-N-(4-chlorobiphenyl-2-yl)nicotinamide co-treated with Chlorpyrifos co-treated with Glyphosate co-treated with imidacloprid co-treated with Thiabendazole] results in decreased methylation of ORAI3 gene (PMID 33854195)
- [azoxystrobin co-treated with 2-chloro-N-(4-chlorobiphenyl-2-yl)nicotinamide co-treated with Chlorpyrifos co-treated with Glyphosate co-treated with imidacloprid co-treated with Thiabendazole] results in decreased methylation of PABIR1 gene (PMID 33854195)
- [Chlorpyrifos co-treated with Ethylenethiourea] results in decreased expression of PAK2 mRNA (PMID 27905518)
- Acetylcysteine inhibits the reaction [Chlorpyrifos results in increased cleavage of PARP1 protein] (PMID 22714038)
- [Hesperidin co-treated with Chlorpyrifos] results in increased expression of PARP1 mRNA (PMID 33908150)
- [Hesperidin co-treated with Chlorpyrifos] results in increased expression of PARP1 protein (PMID 33908150)
- STAT1 protein affects the reaction [Chlorpyrifos results in increased cleavage of PARP1 protein] (PMID 29859868)
